# phosphodiesterase 4B
Class: enzyme
Family: Phosphodiesterases, 3',5'-cyclic nucleotide (PDEs)
Genes: human PDE4B; mouse Pde4b; rat Pde4b

Ligands:
- Approved drug: apremilast (inhibitor, inhibition, selective; pIC50 7.4-7.6; human; PMID 24882690)
- Approved drug: crisaborole (inhibitor, inhibition; human; PMID 19303290)
- Approved drug: ibudilast (inhibitor, inhibition; pIC50 7.2; human; PMID 18686943)
- Approved drug: nerandomilast (inhibitor, inhibition, selective; pIC50 8.0; human; PMID 35517783)
- Approved drug: roflumilast (inhibitor, inhibition; pIC50 9.4; human; PMID 19195882)
- 6-Hydroxy-5,7-dimethoxyflavone (inhibitor, inhibition, selective; pIC50 5.1; human; PMID 28263828)
- CBS-3595 (inhibitor, inhibition; pIC50 5.7; human; PMID 28613871)
- CDP840 (inhibitor, inhibition, family selective; pKi 8.1; human; PMID 9631241)
- MK-0359 (inhibitor, inhibition; pIC50 9.3; human; PMID 17428447)
- PF-07038124 (inhibitor, inhibition; pIC50 9.3; human)
- RS-25344 (inhibitor, inhibition; pIC50 6.5; human; PMID 9720765)
- Ro20-1724 (inhibitor, inhibition, family selective; pIC50 6.4; human; PMID 9177268)
- compound I [WO2021143841] (inhibitor, inhibition; pIC50 9.4; human)
- example 2 [WO2013026797A1] (inhibitor, inhibition; pIC50 8.1; human)
- prifemilast (inhibitor, inhibition; pIC50 8.8; human)
- roflupram (inhibitor, inhibition; Knocking down the expression of PDE4B in primary microglial cells led to enhanced level of LC-3 II and decreased activation of inflammasome.; PMID 28605578)
- rolipram (inhibitor, inhibition, family selective; pIC50 9.0; human; PMID 9177268)